Pathway figure: Autophagy and LAP provide different ways to control infection
Paper: Autophagy and Bacterial infections. Ken Cadwell, et al. Autophagy Rep. 2025 Sep 1;4(1). PMC12407897, F5

Caption: Autophagy and LAP provide different ways to control infection. Canonical autophagy conjugates LC3 to the lipid phosphatidylethanolamine (PE) to generate double-membraned autophagosomes that engulf pathogens in the cytosol. Non-canonical CASM pathways that include LC3 associated phagocytosis (LAP) conjugate LC3 to PE and phosphatidylserine (PS) on single-membraned endosomes and phagosomes containing extracellular pathogens as they enter cells. In addition to differences in membrane structures (single versus double, indicated by arrows), these pathways are distinguished by the location of the pathogen at the time of initiation. In both cases, conjugation of LC3 to vacuoles containing pathogens facilitates fusion with lysosomes leading to pathogen degradation. Therefore, by mediating both autophagy and CASM, the autophagy machinery can target both cytosolic and non-cytosolic pathogens. Figure adapted from Wang et al. [343]
